ERK1/2-mediated regulation of the G1-S phase transition
That which does not kill me makes me stronger; combining ERK1/2 pathway inhibitors and BH3 mimetics to kill tumour cells and prevent acquired resistance. Matthew J Sale, et al. Br J Pharmacol. 2013 Aug;169(8):1708-1722. PMC3753831, F1

ERK1/2-mediated regulation of the G1-S phase transition. Nuclear ERK1/2 phosphorylates and stabilizes/activates members of ETS and AP1 transcription factor families, which can induce transcription of CCND1 (cyclin D1). The transcription factor MYC is stabilized by ERK1/2-mediated phosphorylation, and MYC can up-regulate the expression of cell cycle regulators such as cyclin D2 CCND2 (cyclin D2) and CDC25A. CCND1 and CCND2 bind to and activate CDK4 and CDK6 (CDK4/6). Phosphorylation of RB by CDK4/6 frees the E2F transcription factors from RB-mediated repression, allowing E2F-induced transcription of genes such as CCNE (cyclin E), CCNA (cyclin A) and MYC. Newly synthesized CCNE binds and activates CDK2, which can also phosphorylate RB in a feedforward loop. p27KIP1, an endogenous inhibitor of CDK2, is down-regulated and inactivated during cell cycle entry by a variety of mechanisms mediated by cyclin E-CDK2, ERK1/2 and RSK. CDK2, initially in complex with CCNE and later with CCNA, and the E2F transcription factors regulate many target factors to drive progression into, and through, S phase. ERK1/2 signalling is frequently hyperactivated in tumour cells as a result of mutations in RTKs, RAS or BRAF (shown, yellow star), providing validation for selective inhibitors of mutant BRAF (e.g. vemurafenib) or MEK1/2 (e.g. selumetinib).

Candidate Homo sapiens genes, from OCR of the figure and alias matching: BRAF, CCND2, MYC, CCND1, JUN
